Molecular structures of WNK-SPAK/OSR1-CCCs signaling pathway compounds
Targeting the WNK-SPAK/OSR1 Pathway and Cation-Chloride Cotransporters for the Therapy of Stroke. Sunday Solomon Josiah, et al. Int J Mol Sci. 2021 Feb;22(3):1232. PMC7865768, F3
